Pathway: thiamine diphosphate biosynthesis
Organism: Gloeothece citriformis (strain PCC 7424) (Cyanothece sp. (strain PCC 7424))

Class: Cofactor biosynthesis

Member: Phosphomethylpyrimidine synthase, gene thiC (PCC7424_1908), UniProt B7KDN8, EC 4.1.99.17
  5-amino-1-(5-phospho-beta-D-ribosyl)imidazole + S-adenosyl-L-methionine = 4-amino-2-methyl-5-(phosphooxymethyl)pyrimidine + CO + 5'-deoxyadenosine + formate + L-methionine + 3 H(+) [RHEA:24840]
  Cofactors: [4Fe-4S] cluster
  Function: Catalyzes the synthesis of the hydroxymethylpyrimidine phosphate (HMP-P) moiety of thiamine from aminoimidazole ribotide (AIR) in a radical S-adenosyl-L-methionine (SAM)-dependent reaction.
  Evidence for the pathway: by sequence model
